A compound

## Properties
  Formula: C19H32O4
  Exact mass: 324.2301
  Mol weight: 324.45

## Reactions
  this compound + Oxygen + [Reduced NADPH---hemoprotein reductase] <=> 3alpha-Hydroxy-3,5-dihydromonacolin L acid + [Oxidized NADPH---hemoprotein reductase] + H2O (R10791, EC 1.14.14.124, 1.14.13.197)
  this compound + Oxygen + [Reduced NADPH---hemoprotein reductase] <=> Monacolin L acid + [Oxidized NADPH---hemoprotein reductase] + 2 H2O (R10793, EC 1.14.14.124, 1.14.13.197)
  Dihydromonacolin L-[acyl-carrier protein] + H2O <=> Acyl-carrier protein + this compound (R11187, EC 3.1.2.31)

## Pathways
  Biosynthesis of various other secondary metabolites (map00997)
  Metabolic pathways (map01100)
  Biosynthesis of secondary metabolites (map01110)

This compound is Dihydromonacolin L acid.
KEGG compound C20851
Also called: (3R,5R)-7-[(1S,2S,4aR,6R,8aS)-2,6-Dimethyl-1,2,4a,5,6,7,8,8a-octahydronaphthalen1yl]-3,5-dihydroxyheptanoate

## Cross-references
  PubChem: 254741317
